5-hydroxy-L-tryptophan
Type: small molecule
Organism: Homo sapiens
Identifier: CHEBI:17780

Targets:
5-hydroxy-L-tryptophan (small molecule) up-regulates the quantity of serotonin (small molecule) as its precursor. PMID 31024440